# PA1520 - Pseudomonadaceae

Organism: Pseudomonadaceae
Source: RegPrecise 3
Regulator type: Transcription factor
Genomes: Pseudomonas putida KT2440 (18 genes); Pseudomonas aeruginosa PAO1 (16 genes); Pseudomonas fluorescens Pf-5 (16 genes); Pseudomonas syringae pv. tomato str. DC3000 (7 genes); Pseudomonas stutzeri A1501 (9 genes); Pseudomonas entomophila L48 (17 genes); Pseudomonas mendocina ymp (16 genes)
Most common sites: TTGTATACAA, TTGTGTACAA, TTGTACACAA, CTGTGTACAA, TTGTGCACAA, TTGTACACAG

Regulated gene orthologs, most conserved first:
- PA1520 (Transcriptional regulator, GntR family): 7 of 7 genomes (PP4283, PA1520, PFL_1883, PSPTO3664, PST_3088, PSEEN1760, Pmen_2755)
- PA1518 (5-hydroxyisourate hydrolase): 7 of 7 genomes (PP4285, PA1518, PFL_4365, PSPTO3665, PST_3092, PSEEN1686, Pmen_2757)
- PA1517 (putative uricase): 7 of 7 genomes (PP4286, PA1517, PFL_4366, PSPTO3666, PST_3093, PSEEN1685, Pmen_2758)
- uraO (Urate oxidase (EC 1.7.3.3)): 7 of 7 genomes (PP4287, PA1516, PFL_4367, PSPTO3667, PST_3094, PSEEN1684, Pmen_2759)
- allA (Ureidoglycolate hydrolase (EC 3.5.3.19)): 7 of 7 genomes (PP4288, PA1514, PFL_4369, PSPTO3669, PST_3096, PSEEN1683, Pmen_2760)
- PA1513 (conserved hypothetical membrane protein, paralogue of Y20848): 7 of 7 genomes (PP4289, PA1513, PFL_4370, PSPTO3670, PST_3097, PSEEN1682, Pmen_2761)
- PA1519 (Xanthine/uracil/thiamine/ascorbate permease family protein): 6 of 7 genomes (PP4284, PA1519, PFL_4364, PST_3090, PSEEN1759, Pmen_2756)
- gcl (Glyoxylate carboligase (EC 4.1.1.47)): 5 of 7 genomes (PP4297, PA1502, PFL_1701, PSEEN1672, Pmen_2769)
- hyi (Hydroxypyruvate isomerase (EC 5.3.1.22)): 5 of 7 genomes (PP4298, PA1501, PFL_1700, PSEEN1671, Pmen_2770)
- garR (2-hydroxy-3-oxopropionate reductase (EC 1.1.1.60)): 5 of 7 genomes (PP4299, PA1500, PFL_1699, PSEEN1670, Pmen_2771)
- PA2938 (Xanthine/uracil permease family protein): 5 of 7 genomes (PP4643, PA2938, PFL_2039, PSEEN0801, Pmen_0163)
- PA1503 (GlcG protein): 5 of 7 genomes (PP4296, PA1503, PFL_1702, PSEEN1674, Pmen_2768)
- PA0476 (Hydantoin permease): 4 of 7 genomes (PP4309, PA0476, PFL_1853, PSEEN1660)
- PA1507 (Xanthine/uracil permease): 4 of 7 genomes (PP4290, PA1507, PFL_4371, PSEEN1681)
- alc (Allantoicase (EC 3.5.3.4)): 4 of 7 genomes (PA1515, PFL_4368, PSPTO3668, PST_3095)
- PSEEN1659 (Hydantoin racemase (EC 5.1.99.-)): 3 of 7 genomes (PP4310, PFL_1852, PSEEN1659)
- PA0165 (Nucleoside-binding outer membrane protein): 3 of 7 genomes (PA0165, PST_3099, Pmen_3697)
- PSEEN1679 (Nucleoside-binding outer membrane protein): 2 of 7 genomes (PP4293, PSEEN1679)
- pbuX (Xanthine permease): 1 of 7 genomes (Pmen_2762)
- Pmen_2764 (Hydantoin permease): 1 of 7 genomes (Pmen_2764)

Biological process: Xanthine utilization; Allantoin utilization
Regulator family: GntR/Others
